Relations of Homo sapiens UGT2B28 in Recon X, through Pathway Commons
These relations were computed from reaction records, so a cited paper may support only one of the underlying steps.

UGT2B28 catalyses a step that follows the step catalysed by AKR1C4 [PMID 7650035, 9295054, 11300766, 14643063, 15117964]; CYP26B1 [PMID 8295481, 10823918, 12091498]; EPHX1 [PMID 10933884]; HSD17B2 [PMID 8099587, 9295054, 11300766, 15117964]; HSD17B3 [PMID 9295054, 11300766, 12429500, 15117964]; HSD3B1 [PMID 10487690, 11134149, 11300766]; HSD3B2 [PMID 10487690, 11134149, 11300766]; SLC35D1 [PMID 1339448, 2229315, 2627761, 3090812, 3988241, 7263841 and 18 more]; SRD5A1 [PMID 2339109, 11300766]; SRD5A2 [PMID 2339109, 11300766]; STS [PMID 2765556, 2969800, 3988241, 7263841, 8333863, 8767510 and 6 more].
UGT2B28 controls consumption of 17beta-hydroxy-5alpha-androstan-3-one [PMID 11300766]; 3,3',5-triiodo-L-thyronine [PMID 7263841, 8405382]; 3,3'-diiodo-L-thyronine [PMID 7263841]; 3,5-Diiodothyronine [PMID 3988241, 7263841, 8333863]; 9-cis-retinoate [PMID 8295481]; L-thyroxine [PMID 7263841, 8405382]; N-hydroxy-MeIQx [PMID 10537291]; UDP-alpha-D-glucuronate(3-) [PMID 1339448, 2229315, 2627761, 3090812, 3988241, 7263841 and 17 more]; androsterone [PMID 9295054, 11300766, 14643063, 15117964]; estriol [PMID 8333863, 9295054, 11300766, 15117964]; isotretinoin [PMID 10702251]; testosterone [PMID 9295054, 11300766, 15117964].
UGT2B28 controls production of 10-Hydroxy-octadec-12Z-enoate-9-beta-D-glucuronide [PMID 10933884]; 12-Hydroxy-13-O-D-glucuronoside-octadec-9Z-enoate [PMID 10933884]; 12-O-D-Glucuronoside-13-hydroxyoctadec-9Z-enoate [PMID 10933884]; 4-Oxo-9-cis-retinoyl-beta-glucuronide [PMID 8295481]; 5alpha-dihydrotestosterone 17-O-(beta-D-glucuronide) [PMID 11300766]; 9-Hydroxy-10-O-D-glucuronoside-12Z-octadecenoate [PMID 10933884]; 9-cis-retinoyl-beta-D-glucuronide [PMID 8295481]; UDP(3-) [PMID 1339448, 2229315, 2627761, 3090812, 3988241, 7263841 and 15 more]; androsterone 3-glucosiduronic acid [PMID 9295054, 11300766, 14643063, 15117964]; estriol 16-O-(beta-D-glucuronide) [PMID 8333863, 9295054, 11300766, 15117964]; rac-4-Hydroxy-4-O-(beta-D-glucuronide)-all-trans-retinyl acetate [PMID 10702251]; rac-5,6-Epoxy-retinoyl-beta-D-glucuronide [PMID 10702251]; testosterone 17-glucosiduronic acid [PMID 9295054, 11300766, 15117964].